lptC, periplasmic membrane-anchored LPS-binding protein; LPS export protein (Escherichia coli K-12)

Lipid-related gene in the LIPID MAPS Proteome Database (LMP007666). Gene ID 947722. UniProt P0ADV9.

Synonyms: ECK3188; JW3166; yrbK
Summary: Overexpression causes abnormal biofilm architecture. [More information is available at EcoGene: EG12806]. YrbK is predicted to be an integral membrane component of the LptAB-YrbK ABC transporter. [More information is available at EcoCyc: G7664].
Disruption Phenotype: Leads to irreversible cell damage, growth arrest and an extreme sensitivity to SDS. {ECO:0000269 PubMed:16765569}.
Function: Involved in the assembly of lipopolysaccharide (LPS). Required for the translocation of LPS from the inner membrane to the outer membrane. Facilitates the transfer of LPS from the inner membrane to the periplasmic protein LptA. Could be a docking site for LptA. {ECO:0000255 HAMAP-Rule:MF_01915, ECO:0000269 PubMed:16765569, ECO:0000269 PubMed:18424520, ECO:0000269 PubMed:20720015, ECO:0000269 PubMed:21169485, ECO:0000269 PubMed:21195693}.
Similarity: Belongs to the LptC family. {ECO:0000255 HAMAP- Rule:MF_01915}.
Subcellular Location: Cell inner membrane {ECO:0000255 HAMAP- Rule:MF_01915, ECO:0000269 PubMed:18424520, ECO:0000269 PubMed:20720015}; Single-pass membrane protein {ECO:0000255 HAMAP-Rule:MF_01915, ECO:0000269 PubMed:18424520, ECO:0000269 PubMed:20720015}.
Subunit: Component of the lipopolysaccharide transport and assembly complex. Interacts with LptA and the LptBFG transporter complex. When overexpressed, can form homodimers in vivo. {ECO:0000255 HAMAP-Rule:MF_01915, ECO:0000269 PubMed:19500581, ECO:0000269 PubMed:20446753, ECO:0000269 PubMed:21169485, ECO:0000269 PubMed:21195693, ECO:0000269 PubMed:22668317}.
GO function: glycolipid transporter activity (IMP); identical protein binding (IPI); lipopolysaccharide transmembrane transporter activity (IEA)
GO process: glycolipid transport (IMP); lipopolysaccharide transport (IMP)
GO component: integral component of membrane (IDA); integral component of plasma membrane (IDA); outer membrane-bounded periplasmic space (IDA)
Domains: LipoPS_assembly_LptC-rel; LptC